Pathway figure: Citrate metabolic pathway by LAB
Paper: Flavour Volatiles of Fermented Vegetable and Fruit Substrates: A Review. Sarathadevi Rajendran, et al. Molecules. 2023 Apr;28(7). PMC10096934, F3
Possible Homo sapiens genes, matched automatically to the figure's text: LDHA, LDHB, LDHC, PDC, PNKD, ODC1, SLC25A21, IGFALS, SOD1, DECR1, ALDH1A1, ALDOC, ADRA1D, ATP2A2, BDH1

Caption: Citrate metabolic pathway by LAB. CL: citrate lyase, ODC: oxaloacetate decarboxylase, LDH: lactate dehydrogenase, PDC: pyruvate decarboxylase, TPP: thiamine pyrophosphate, ALS: α-acetolactate synthase, ALDC: α-acetolactate decarboxylase, DAR: diacetyl acetoin reductase, and BDH: 2,3-butanediol dehydrogenase [63,64,65,66].
